DQ354110 | Niger_00010 | 1232 | 420 | - | putative O-methyltransferase | nigE | C-11 | 3.2 modification methylation |
DQ354110 | Niger_00020 | 1475 | 8722 | + | polyketide synthase | nigAI | | 1.1 PKS |
DQ354110 | Niger_00030 | 8764 | 15465 | + | polyketide synthase | nigAII | | 1.1 PKS |
DQ354110 | Niger_00040 | 15507 | 27758 | + | polyketide synthase | nigAIII | | 1.1 PKS |
DQ354110 | Niger_00050 | 27775 | 39942 | + | polyketide synthase | nigAIV | | 1.1 PKS |
DQ354110 | Niger_00060 | 39985 | 52122 | + | polyketide synthase | nigAV | | 1.1 PKS |
DQ354110 | Niger_00070 | 52139 | 57244 | + | polyketide synthase | nigAVI | | 1.1 PKS |
DQ354110 | Niger_00080 | 58197 | 57331 | - | putative thioesterase | nigCII | unusual type | 1.4 Other |
DQ354110 | Niger_00090 | 58370 | 59629 | + | putative cytochrome P450 | nigD | C-30 hydroxylate | 3.3 modification reduction |
DQ354110 | Niger_00100 | 60043 | 59705 | - | polyketide synthase | nigAXI | modification base | 1.1 PKS |
DQ354110 | Niger_00110 | 64051 | 60152 | - | polyketide synthase | nigAX | modification base | 1.1 PKS |
DQ354110 | Niger_00120 | 65478 | 64048 | - | putative epoxidase | nigCI | | 3.3 modification reduction |
DQ354110 | Niger_00130 | 65980 | 65513 | - | putative epoxide hydrolase/cyclase | nigBII | | 3.4 other modification |
DQ354110 | Niger_00140 | 66453 | 66016 | - | putative epoxide hydrolase/cyclase | nigBI | | 3.4 other modification |
DQ354110 | Niger_00150 | 72278 | 66450 | - | polyketide synthase | nigAIX | | 1.1 PKS |
DQ354110 | Niger_00160 | 78947 | 72327 | - | polyketide synthase | nigAVIII | | 1.1 PKS |
DQ354110 | Niger_00170 | 93358 | 78995 | - | polyketide synthase | nigAVII | | 1.1 PKS |
DQ354110 | Niger_00180 | 93948 | 93400 | - | hypothetical protein | | | 5.4 hypothetical protein | biosynthetic gene cluster (DoBISCUIT)

Organism: Streptomyces violaceusniger; strain DSM 4137

Genes, in cluster order
- nigAIII (Niger_00040, DQ354110 15507-27758, +): polyketide synthase. 1.1 PKS
  note: modular polyketide synthase; ORFC
  modules and substrates: 3 malonyl-CoA; 4 methylmalonyl-CoA
  domain order (lower case is inactive): KS - AT - DH - KR - ACP - KS - AT - DH - ER - KR - ACP
  PMID 17584617: Insights into polyether biosynthesis from analysis of the nigericin biosynthetic gene cluster in Streptomyces sp. DSM4137. (Chem Biol. , 2007) Curator's comment: Streptomyces sp. DSM4137におけるNigericin Biosynthetic Gene Clusterに関する文献。 nigAIII (4083 aa): polyketide synthase (module3, 4) module3 (KS-AT-DH-KR-ACP) module4 (KS-AT-DH-ER-KR-ACP)
- nigAIV (Niger_00050, DQ354110 27775-39942, +): polyketide synthase. 1.1 PKS
  note: modular polyketide synthase; ORFD
  modules and substrates: 5 methylmalonyl-CoA; 6 malonyl-CoA
  domain order (lower case is inactive): KS - AT - DH - KR - ACP - KS - AT - DH - ER - KR - ACP
  PMID 17584617: Insights into polyether biosynthesis from analysis of the nigericin biosynthetic gene cluster in Streptomyces sp. DSM4137. (Chem Biol. , 2007) Curator's comment: Streptomyces sp. DSM4137におけるNigericin Biosynthetic Gene Clusterに関する文献。 nigAIV(4055 aa): polyketide synthase (module5, 6) module5 (KS-AT-DH-KR-ACP) module6 (KS-AT-DH-ER-KR-ACP)
- nigAV (Niger_00060, DQ354110 39985-52122, +): polyketide synthase. 1.1 PKS
  note: modular polyketide synthase; ORFE
  modules and substrates: 7 methylmalonyl-CoA; 8 methylmalonyl-CoA
  domain order (lower case is inactive): KS - AT - DH - KR - ACP - KS - AT - DH - ER - KR - ACP
  PMID 17584617: Insights into polyether biosynthesis from analysis of the nigericin biosynthetic gene cluster in Streptomyces sp. DSM4137. (Chem Biol. , 2007) Curator's comment: Streptomyces sp. DSM4137におけるNigericin Biosynthetic Gene Clusterに関する文献。 nigAV(4045 aa): polyketide synthase (module7, 8) module7 (KS-AT-DH-KR-ACP) module8 (KS-AT-DH-ER-KR-ACP)
- nigAVI (Niger_00070, DQ354110 52139-57244, +): polyketide synthase. 1.1 PKS
  note: modular polyketide synthase; ORFF
  modules and substrates: 9 methylmalonyl-CoA
  domain order (lower case is inactive): KS - AT - kr - ACP
  PMID 17584617: Insights into polyether biosynthesis from analysis of the nigericin biosynthetic gene cluster in Streptomyces sp. DSM4137. (Chem Biol. , 2007) Curator's comment: Streptomyces sp. DSM4137におけるNigericin Biosynthetic Gene Clusterに関する文献。 nigAVI (1701 aa): polyketide synthase (module9) module9 (KS-AT-kr-ACP)
- nigCII (Niger_00080, DQ354110 58197-57331, -): putative thioesterase. unusual type; 1.4 Other
  note: putative thioesterase; ORF2
  PMID 17584617: Insights into polyether biosynthesis from analysis of the nigericin biosynthetic gene cluster in Streptomyces sp. DSM4137. (Chem Biol. , 2007) Curator's comment: Streptomyces sp. DSM4137におけるNigericin Biosynthetic Gene Clusterに関する文献。 nigCII (288 aa): thioesterase nigCII 自体の機能実験は行われておらず、monesin biosynthesis (Streptomyces cinnamonensis)のmonCII との相同性よりthioesteraseと予想している。 Related Reference ACC Q7WTE2 NITE Nanch_00210 PmId PMID 16984884: Identification of NanE as the thioesterase for polyether chain release in nanchangmycin biosynthesis. (Chem Biol. , 2006) PMID 18482697: Mechanism of thioesterase-catalyzed chain release in the biosynthesis of the polyether antibiotic nanchangmycin. (Chem Biol. , 2008) Curator's comment: 2nd(Q7WTE2) 50%, 6e-69 Streptomyces nanchangensis_nanE NanE [Nanch_00210]thioesterase --- [PMID: 16984884](2006) recombinant CR domain, ACP-CR didomain, NanEがテストされたとき、NanEだけがpolyether-SNACを加水分解した。よってNanEがpolyketide鎖(polyether鎖)の放出を担うthioesteraseである。 CR(chain-releasing) domainは、nanchangmycin PKSの最終moduleにあるACP14の下流に融合したdomain. --- [PMID: 18482697](2008) glycosyl transferase gene nanG5のdeletionもnanchangmycin生合成を廃止することから、NanEはnanchangmycin生合成における最終ステップを触媒することを強く示す。 NanEのcatalytic triadの同定もしている。 ACC Q846Y1 NITE Monen_00100 PmId PMID 12940979: Analysis of the biosynthetic gene cluster for the polyether antibiotic monensin in Streptomyces cinnamonensis and evidence for the role of monB and monC genes in oxidative cyclization. (Mol Microbiol. , 2003) PMID 
- nigD (Niger_00090, DQ354110 58370-59629, +): putative cytochrome P450. C-30 hydroxylate; 3.3 modification reduction
  note: cytochrome P450 mono-oxygenase; ORF3
  PMID 17584617: Insights into polyether biosynthesis from analysis of the nigericin biosynthetic gene cluster in Streptomyces sp. DSM4137. (Chem Biol. , 2007) Curator's comment: Streptomyces sp. DSM4137におけるNigericin Biosynthetic Gene Clusterに関する文献。 nigD(419 aa): cytochrome P450 nigD自体の機能実験は行われておらず、相同性よりcytochrome P450と予想している。 特にnanchangmycin(C-30)やmonensin A(C-26)のterminal methyl groupsを酸化するcytochrome P450と相同性が高いことが記されている。 また、nigericin-producing strainをcytochrome P450 mono-oxygenaseの阻害剤の存在下で培養した際にgrisorixin (C-30-dehydroxylnigericin)が蓄積した結果を以前出していることが記載されている。(PMID: 1368213) [PMID: 1368213]で使用されているのはStreptomyces sp. RK-955. Related Reference ACC Q846W4 NITE Monen_00270 PmId PMID 8017935: Production of 26-deoxymonensins A and B by Streptomyces cinnamonensis in the presence of Metyrapone. (Appl Environ Microbiol. , 1994) Curator's comment: <Monensin hydroxylase(monD), Streptomyces cinnamonensis, BLAST 2; id=63%> S. cinnamonensisをcytochrome P450 enzymesの強力な特異的inhibitorであるmetyrapone存在下で培養した時、C-26 dehydroxy-monensinsが形成されたことが示されている。 PmId PMID 1368213: Accumulation of grisorixin caused by treating a nigericin-producing strain with a P-450 inhibitor. (Biosci Biotechnol Biochem. , 1992) Curator's comment: [PMID: 17584617]で引用されている実験報告。 Streptomyces sp. RK-955使用。 該当UniProt entryなし。 nigericin-producing strainをcytochrome P450 mono-oxygenaseの阻害剤の存在下で培養した際にgrisorixin (C-30-dehydroxylnigericin)が蓄積。
- nigAXI (Niger_00100, DQ354110 60043-59705, -): polyketide synthase. modification base; 1.1 PKS
  note: acyl carrier protein; ORF4
  modules and substrates: 15
  domain order (lower case is inactive): ACP
  PMID 17584617: Insights into polyether biosynthesis from analysis of the nigericin biosynthetic gene cluster in Streptomyces sp. DSM4137. (Chem Biol. , 2007) Curator's comment: Streptomyces sp. DSM4137におけるNigericin Biosynthetic Gene Clusterに関する文献。 nigAXI(102 aa): polyketide synthase ACP nigAXI自体の機能実験は行われておらず、monesin biosynthesis (Streptomyces cinnamonensis)のmonACPXとnanchangmycin biosynthesis (Streptomyces nanchangensis)のNanA10との相同性が示されている。上流のnigAXと共に、nigericin, monesin, nanchangmycin biosynthesis gene clusterで共通して存在する。 また、S. cinnamonensis(monensin-overproducing strain A519)のmonACPX不活化変異株が本論文では作成されており、この変異株ではmonensinAとBの生産が他のdemethyl-, dehydroxy-, epi-monensinと比較して1000分の1に低下すること、monACPXの遺伝子をtransで相補するとmonensin生産が回復することが示されている。polyketide chainの伸長には関係せず、triepoxide intermediateのcorrect cyclizationに重要なのではないかと予想している。 また、これら3種類のfull-length linear polyketide chainはmodular PKSより、それぞれのKS activity(NigAX, MonKSX, NanA9)によってtype II ACPに転移され、その間にoxidative cyclizationや他のtailoring reactionが生じるとしている。
- nigAX (Niger_00110, DQ354110 64051-60152, -): polyketide synthase. modification base; 1.1 PKS
  note: modular polyketide synthase; ORF5
  modules and substrates: 15
  domain order (lower case is inactive): KS - at - KR
  PMID 17584617: Insights into polyether biosynthesis from analysis of the nigericin biosynthetic gene cluster in Streptomyces sp. DSM4137. (Chem Biol. , 2007) Curator's comment: Streptomyces sp. DSM4137におけるNigericin Biosynthetic Gene Clusterに関する文献。 nigAX(1299 aa): polyketide synthase KS AT KR nigAX 自体の機能実験は行われていない。 下流のnigAXIと共に、nigericin, monesin(monKSX), nanchangmycin (nanA9) biosynthesis gene clusterで共通して存在する。 また、S. cinnamonensis(monensin-overproducing strain A519)のmonKSX不活化変異株が本論文では作成されており、この実験結果より、monKSXはpolyketide chainの伸長には関係せず、triepoxide intermediateのcorrect cyclizationに重要なのではないかと予想している。 また、これら3種類のfull-lenth linear polyketide chainはmodular PKSより、それぞれのKS activity(NigAX, MonKSX, NanA9)によってtype II ACPに転移され、その間にoxidative cyclizationや他のtailoring reactionが生じるとしている。
- nigCI (Niger_00120, DQ354110 65478-64048, -): putative epoxidase. 3.3 modification reduction
  note: epoxidase; ORF6
  PMID 17584617: Insights into polyether biosynthesis from analysis of the nigericin biosynthetic gene cluster in Streptomyces sp. DSM4137. (Chem Biol. , 2007) Curator's comment: Streptomyces sp. DSM4137におけるNigericin Biosynthetic Gene Clusterに関する文献。 nigCI (476 aa): epoxidase nigCI 自体の機能実験は行われておらず、monesin biosynthesis (Streptomyces cinnamonensis)のmonCI との相同性よりepoxidaseと予想している。 Related Reference ACC Q846W9 NITE Monen_00220 PmId PMID 12940979: Analysis of the biosynthetic gene cluster for the polyether antibiotic monensin in Streptomyces cinnamonensis and evidence for the role of monB and monC genes in oxidative cyclization. (Mol Microbiol. , 2003) Curator's comment: <Monensin epoxidase(monC1), Streptomyces cinnamonensis, BLAST 3; id=60%> Streptomyces cinnamonensisのmonensin biosynthetic gene clusterにおけるmonB と monCの機能について調べた文献。 monCI について、S. coelicolorにおけるHeterologous expressionを行ったところ、linaloolをlinalool oxideにepoxidizeする能力が10-20倍に増加することを確認している。
- nigBII (Niger_00130, DQ354110 65980-65513, -): putative epoxide hydrolase/cyclase. 3.4 other modification
  note: cyclase; ORF7
  PMID 17584617: Insights into polyether biosynthesis from analysis of the nigericin biosynthetic gene cluster in Streptomyces sp. DSM4137. (Chem Biol. , 2007) Curator's comment: UniProt nameはnigBIII で登録されているが、論文内にそのようなORFは出てこない。 相当するのはnigBII である。 --- Streptomyces sp. DSM4137におけるNigericin Biosynthetic Gene Clusterに関する文献。 nigBII (155 aa): cyclase nigBII 自体の機能実験は行われておらず、monesin biosynthesis (Streptomyces cinnamonensis)のmonBII との相同性よりepoxide cyclase と予想している。 Related Reference ACC Q846W8 NITE Monen_00230 PmId PMID 12940979: Analysis of the biosynthetic gene cluster for the polyether antibiotic monensin in Streptomyces cinnamonensis and evidence for the role of monB and monC genes in oxidative cyclization. (Mol Microbiol. , 2003) PMID 16632258: Evidence for the role of the monB genes in polyether ring formation during monensin biosynthesis. (Chem Biol. , 2006) Curator's comment: <Probable monensin biosynthesis isomerase(monBII), BLAST 2; id=57%> --- [PMID: 12940979](2003) monensin生合成 gene clusterの解析論文。 MonBII: Isomerase MonBI and MonBII のN末は、3-ketosteroid isomerasesに低いが明らかな類似を示す。 MonBI and MonBII 同士はid48%(今回の結果では33%)。 AB-delta-BII (monBII deletion strain)は細胞内にも細胞外にもmonensinなし。 AB-delta-BII はcloned monBII geneによって相補され、monensin A and B産生を回復する。 --- [PMID: 16632258](2006) monBI and/or monBII genesの削除は、monensins A and Bの代わりにC-3-O-demethylmonensinsと多くのminor components(C-9-epi-monensin Aを含む)のmixtureを産生する株をもたらす。これら全てのminor componentsは、酸の処理によってmonensinsに効率的に変換された。 MonBI- and MonBII-欠損mutants
- nigBI (Niger_00140, DQ354110 66453-66016, -): putative epoxide hydrolase/cyclase. 3.4 other modification
  note: cyclase; ORF8
  PMID 17584617: Insights into polyether biosynthesis from analysis of the nigericin biosynthetic gene cluster in Streptomyces sp. DSM4137. (Chem Biol. , 2007) Curator's comment: Streptomyces sp. DSM4137におけるNigericin Biosynthetic Gene Clusterに関する文献。 nigBI (195 aa): cyclase nigBI 自体の機能実験は行われておらず、monesin biosynthesis (Streptomyces cinnamonensis)のmonBI との相同性よりepoxide cyclase と予想している。 Related Reference ACC Q846W7 NITE Monen_00240 PmId PMID 16632258: Evidence for the role of the monB genes in polyether ring formation during monensin biosynthesis. (Chem Biol. , 2006) Curator's comment: <Probable monensin biosynthesis isomerase(monBI), BLAST 2; id=52%> monBI and/or monBII genesの削除は、monensins A and Bの代わりにC-3-O-demethylmonensinsと多くのminor components(C-9-epi-monensin Aを含む)のmixtureを産生する株をもたらす。これら全てのminor componentsは、酸の処理によってmonensinsに効率的に変換された。 MonBI- and MonBII-欠損mutantsの産物のパターンは同一。 よってepoxide開環と随伴性のpolyether環形成がMonB enzymesによって触媒されると示唆される。 これに一致して、MonB-type enzymesの構造がRhodococcus erythropolis由来limonene-1,2-epoxide hydrolaseの構造に近しく似ていることがhomology modelingで示された。 MonBI and MonBIIがheterodimerを形成し、epoxide hydrolase/cyclaseとして働くことが提唱されている。 MonBI, MonBII それぞれの役割はわかっていない。 ACC B6ZK72 NITE Lasal_00210 PmId PMID 18710235: Epoxide hydrolase Lsd19 for polyether formation in the biosynthesis of lasalocid A: direct experimental evidence on polyene-polyepoxide hypothesis in polyether biosynthesis. (J Am Chem Soc. , 2008) PMID 21375229: Enzymatic epoxide-opening cascades catalyzed by a pair of epoxide hy
- nigAIX (Niger_00150, DQ354110 72278-66450, -): polyketide synthase. 1.1 PKS
  note: modular polyketide synthase; ORFI
  modules and substrates: 14 methylmalonyl-CoA
  domain order (lower case is inactive): KS - AT - DH - KR - ACP
  PMID 17584617: Insights into polyether biosynthesis from analysis of the nigericin biosynthetic gene cluster in Streptomyces sp. DSM4137. (Chem Biol. , 2007) Curator's comment: Streptomyces sp. DSM4137におけるNigericin Biosynthetic Gene Clusterに関する文献。 nigAIX(1942 aa): polyketide synthase (module14) module14 (KS-AT-DH-KR-ACP)
- nigAVIII (Niger_00160, DQ354110 78947-72327, -): polyketide synthase. 1.1 PKS
  note: modular polyketide synthase; ORFH
  modules and substrates: 13 methylmalonyl-CoA
  domain order (lower case is inactive): KS - AT - DH - ER - KR - ACP
  PMID 17584617: Insights into polyether biosynthesis from analysis of the nigericin biosynthetic gene cluster in Streptomyces sp. DSM4137. (Chem Biol. , 2007) Curator's comment: Streptomyces sp. DSM4137におけるNigericin Biosynthetic Gene Clusterに関する文献。 nigAVIII (2206 aa): polyketide synthase (module13) module13 (KS-AT-DH-ER-KR-ACP)
- nigAVII (Niger_00170, DQ354110 93358-78995, -): polyketide synthase. 1.1 PKS
  note: modular polyketide synthase; ORFG
  modules and substrates: 10 malonyl-CoA; 11 malonyl-CoA; 12 malonyl-CoA
  domain order (lower case is inactive): KS - AT - KR - ACP - KS - AT - KR - ACP - KS - AT - KR - ACP
  PMID 17584617: Insights into polyether biosynthesis from analysis of the nigericin biosynthetic gene cluster in Streptomyces sp. DSM4137. (Chem Biol. , 2007) Curator's comment: Streptomyces sp. DSM4137におけるNigericin Biosynthetic Gene Clusterに関する文献。 nigAVII (4787 aa): polyketide synthase (module10, 11, 12) module10 (KS-AT-KR-ACP) module11 (KS-AT-KR-ACP) module12 (KS-AT-KR-ACP)
- Niger_00180 (Niger_00180, DQ354110 93948-93400, -): hypothetical protein. 5.4 hypothetical protein

PKS Type: TypeI modular
Starter Unit: malonyl-CoA
Chain Length: 15
Sugar Unit: none
Classification: Polyether
Activity: Antibacterial, Ionophore
Composition: C40H68O11, Nigericin

References
Insights into polyether biosynthesis from analysis of the nigericin biosynthetic gene cluster in Streptomyces sp. DSM4137. Harvey BM, Mironenko T, Sun Y, Hong H, Deng Z, Leadlay PF, Weissman KJ, Haydock SF. Chem Biol. 14 (2007) 703-14, PMID 17584617